oleanolate + 3 reduced [NADPH--hemoprotein reductase] + 3 O2 = gypsogenate + 3 oxidized [NADPH--hemoprotein reductase] + 4 H2O + 4 H(+)
Rhea reaction RHEA:56484

Left side:
- oleanolate: CHEBI:82828; formula C30H47O3, charge -1; SMILES CC1(C)CC[C@]2(C(=O)[O-])CC[C@]3(C)C(=CC[C@@H]4[C@@]5(C)CC[C@H](O)C(C)(C)[C@@H]5CC[C@]43C)[C@@H]2C1
- 3 x reduced [NADPH--hemoprotein reductase]: GENERIC:11964; reactive part FMNH2 (CHEBI:57618)
- 3 x O2 [dioxygen]: CHEBI:15379; formula O2, charge 0; SMILES O=O
Right side:
- gypsogenate [gypsogenate(2−)]: CHEBI:140468; formula C30H44O5, charge -2; SMILES CC1(C)CC[C@]2(C(=O)[O-])CC[C@]3(C)C(=CC[C@@H]4[C@@]5(C)CC[C@H](O)[C@@](C)(C(=O)[O-])[C@@H]5CC[C@]43C)[C@@H]2C1
- 3 x oxidized [NADPH--hemoprotein reductase]: GENERIC:11965; reactive part FMN (CHEBI:58210)
- 4 x H2O [water]: CHEBI:15377; formula H2O, charge 0; SMILES O
- 4 x H(+) [hydron]: CHEBI:15378; formula H, charge 1; SMILES [H+]
Reaction SMILES (left to right): [H][C@]12CC=C3[C@]4([H])CC(C)(C)CC[C@]4(C(=O)[O-])CC[C@@]3(C)[C@]1(C)CC[C@@]1([H])C(C)(C)[C@@H](O)CC[C@]21C.CC1=C(C)C=C2C(=C1)NC1=C(NC(=O)NC1=O)N2C[C@H](O)[C@H](O)[C@H](O)COP(=O)([O-])[O-].CC1=C(C)C=C2C(=C1)NC1=C(NC(=O)NC1=O)N2C[C@H](O)[C@H](O)[C@H](O)COP(=O)([O-])[O-].CC1=C(C)C=C2C(=C1)NC1=C(NC(=O)NC1=O)N2C[C@H](O)[C@H](O)[C@H](O)COP(=O)([O-])[O-].O=O.O=O.O=O>>[H][C@]12C/C=C3/[C@]4([H])CC(C)(C)CC[C@]4(C(=O)[O-])CC[C@@]3(C)[C@]1(C)CC[C@]1([H])[C@]2(C)CC[C@H](O)[C@@]1(C)C(=O)[O-].CC1=C(C)C=C2C(=C1)/N=C1/C(=O)[N-]C(=O)N=C1N2C[C@H](O)[C@H](O)[C@H](O)COP(=O)([O-])[O-].CC1=C(C)C=C2C(=C1)/N=C1/C(=O)[N-]C(=O)N=C1N2C[C@H](O)[C@H](O)[C@H](O)COP(=O)([O-])[O-].CC1=C(C)C=C2C(=C1)/N=C1/C(=O)[N-]C(=O)N=C1N2C[C@H](O)[C@H](O)[C@H](O)COP(=O)([O-])[O-].[H]O[H].[H]O[H].[H]O[H].[H]O[H].[H+].[H+].[H+].[H+]
Status: approved, chemically balanced.
Cross-references: MetaCyc RXN-19691
Comment: Multi-step reaction: RHEA:56488 + RHEA:56492 + RHEA:56496

Enzymes curated in Swiss-Prot (1 proteins, 1 organisms):
- Medicago truncatula (Barrel medic) (Medicago tribuloides): CYP72A68, Cytochrome P450 72A68 (Q2MJ19; experimental; PMID:23378447)

Literature: PMID:23378447
